In Vitro, In Silico and In Vivo Studies of Ursolic Acid as an Anti-Filarial Agent
In Vitro, In Silico and In Vivo Studies of Ursolic Acid as an Anti-Filarial Agent. Komal Kalani, et al. PLoS One. 2014;9(11):e111244. PMC4222910, Figure 6

. Signaling pathway map screened by Metadrug.

Candidate Homo sapiens genes, from OCR of the figure and alias matching: CD36, CD14, TIRAP, MAL, IRAK1, TAB2, MAP2K3, MAP2K6, MAP3K8, CREB1
